Organism: Homo sapiens

Complexes listed under this subunit:
HT_DM_Cluster155: MAP4K4, CASP9, SARM1, MINK1, [this subunit], ZNF354B, TNIK [Compleat; PMID 22036573]

Subunit: VMA12